diacylglycerol and triacylglycerol biosynthesis

Source: MetaCyc pathway diagram

Processes:
1. sn-glycerol 3-phosphate + an acyl-CoA => a 1-acyl-sn-glycerol 3-phosphate + coenzyme A
   catalysed by: glycerol-3-phosphate O-acyltransferase; YKR067W; PlsB [plasma membrane] (needs or is activated by spermidine [plasma membrane], Mg2+ [plasma membrane]) (inhibited by coenzyme A [plasma membrane], L-glyceraldehyde 3-phosphate [plasma membrane], DHAP [plasma membrane], phenylglyoxal [plasma membrane], diacetyl [plasma membrane], ethyleneglycol phosphate [plasma membrane], holo-[acyl-carrier protein] [plasma membrane], 3,4,-dihydroxybutylphosphonate [plasma membrane], DL-glyceraldehyde 3-phosphate [plasma membrane], 1,3-propanediol-P [plasma membrane], phosphate [plasma membrane]); At1g02390; YBL011W
2. an acyl-CoA + a 1-acyl-sn-glycerol 3-phosphate => a 1,2-diacyl-sn-glycerol 3-phosphate + coenzyme A
   catalysed by: 1-acyl-sn-glycerol-3-phosphate acyltransferase epsilon [membrane]; lysophosphatidate acyltransferase; 1-acyl-sn-glycerol-3-phosphate acyltransferase delta; 1-acyl-sn-glycerol-3-phosphate acyltransferase gamma; YDL052C; LAT2; 1-acyl-sn-glycerol-3-phosphate acyltransferase alpha [endoplasmic reticulum membrane]; PlsC [plasma membrane]; 1-acyl-sn-glycerol-3-phosphate acyltransferase beta [membrane]; LAT1
3. a 1,2-diacyl-sn-glycerol 3-phosphate + H2O => a 1,2-diacyl-sn-glycerol + phosphate
   catalysed by: YDR284C [vacuolar membrane] (inhibited by Mn2+ [vacuolar membrane], a 1,2-diacyl-sn-glycerol 3-diphosphate [vacuolar membrane], Mg2+ [vacuolar membrane], Ca2+ [vacuolar membrane]); lipid phosphatidate phosphatase (inhibited by N-ethylmaleimide); YMR165C (inhibited by a 1,2-diacyl-sn-glycerol, a CDP-diacylglycerol, a triacyl-sn-glycerol); phospholipid phosphatase 4 (inhibited by N-ethylmaleimide); YDR503C [plasma membrane]
4. a 1,2-diacyl-sn-glycerol + CTP => H+ + CDP + a 1,2-diacyl-sn-glycerol 3-phosphate
   catalysed by: YOR311C
5. a phosphatidylcholine + a 1,2-diacyl-sn-glycerol => a triacyl-sn-glycerol + a 1-acyl-sn-glycero-3-phosphocholine
   catalysed by: phospholipid:diacylglycerol acyltransferase; YPR140W
6. an acyl-CoA + a 1,2-diacyl-sn-glycerol => coenzyme A + a triacyl-sn-glycerol
   catalysed by: AtfA; YOR245C (needs or is activated by K+, Mg2+); DGAT; wax synthase/diacyglycerol acyltransferase [multifunctional]
7. 2 a 1,2-diacyl-sn-glycerol <=> a 2-acylglycerol + a triacyl-sn-glycerol
   catalysed by: diacylglycerol transacylase

Identifier: TRIGLSYN-PWY
